# LexA regulon

Organism: Streptomyces scabiei 87.22
Source: RegPrecise 3
Regulator type: Transcription factor
Regulation mode: repressor
Size: 7 genes in 5 operons
Method: comparative genomics reconstruction; positions are relative to the first gene's start codon

Regulated operons:
- dnaE2-dinP. Site: TCGTACAGAAGTTCGA at -114 (score 4.1). Genes: dnaE2 (SCAB_72281): DNA polymerase III alpha subunit (EC 2.7.7.7); dinP (SCAB_72291): DNA polymerase IV (EC 2.7.7.7).
- lexA. Site: TCGAACGTGTGTTTGG at -76 (score 4.8). Genes: lexA (SCAB_24651): SOS-response repressor and protease LexA (EC 3.4.21.88).
- gyrB. Site: TCGAACGCGTATGCGA at -153 (score 5.1). Genes: gyrB (SCAB_24391): Topoisomerase IV, subunit B (EC 5.99.1.-).
- uvrA. Site: TCGAATGCACGTGCTA at -166 (score 4.8). Genes: uvrA (SCAB_69561): Excinuclease ABC, subunit A.
- recA-recX. Site: TCGAACATCCATTCTT at -178 (score 4). Genes: recA (SCAB_24951): Recombinase A; recX (SCAB_24941): Regulatory protein RecX.

Biological process: SOS response
Effector: DNA damage
Regulator family: LexA
Regulator locus tag: SCAB_24651
Regulog: LexA - Streptomycetaceae
